Text mining of the figure suggests these Homo sapiens genes: IL2, ENTPD1, AR, MFAP1

Caption: Schematic representation of hypoxia upregulating immunosuppressive adenosine signaling pathway in cancer cells. Under hypoxic conditions, the upregulation of CD39 and CD79 expressions lead to increase of adenosine, which has been shown to have immunosuppressive effects on Teff, DC, and NK cells.
Paper: Hypoxia-Driven Immunosuppressive Metabolites in the Tumor Microenvironment: New Approaches for Combinational Immunotherapy. Yiliang Li, et al. Front Immunol. 2018;9:1591. PMC6054965, Figure 3
Pathway figure: Schematic representation of hypoxia upregulating immunosuppressive adenosine signaling pathway in cancer cells
